Automatic matches of the figure's words to Homo sapiens gene names (unchecked): NFE2L2, AKT1, RPS6KB1, GGT1

Caption: Hepatic protein and amino acid metabolic pathway during pregnancy. Pregnancy results in insulin resistance that increases protein synthesis from amino acids (AAs) by mammalian target of rapamycin (mTOR) complex 1 (mTORC1), PI3K phosphoinositide-3-kinase (PI3K) and AKT serine/threonine kinase 1 (AKT1) signaling, and ribosomal protein S6 kinase B1 (RPS6KB1) responds to mTOR signaling to promote protein synthesis. In addition, nuclear factor erythroid 2-related factor 2 (NFE2L2) is involved in the regulation of mTOR signaling. Furthermore, γ-glutamyl transferase (GGT) modulates the availability of AAs for intracellular glutathione synthesis. Moreover, the content of hepatic AAs from the small intestine through the blood circulation alters, which leads to changes in the production of glucose and urea from AAs
Paper: Maternal nutrient metabolism in the liver during pregnancy. Hongxu Fang, et al. Front Endocrinol (Lausanne). 2024;15(NA). PMC10987773, F5
Pathway figure: Hepatic protein and amino acid metabolic pathway during pregnancy
